iAF1260b: Nucleotides and nucleic acids
Organism: Escherichia coli str. K-12 substr. MG1655
1 reaction.
The model file names no subsystems; reactions are grouped by the subsystem or pathway that their identifiers have in BiGG, VMH, KEGG or MetaCyc, so a group may be only a fragment of its pathway.

1. Uricase, EC 1.7.3.3
   2 H2O + O2 + Urate -> Allantoin + CO2 + Hydrogen peroxide  (cytosol)